AFG2B (Homo sapiens): relations recorded in Comparative Toxicogenomics Database
Gene-to-gene relations here were derived automatically, often by joining two papers through a shared chemical. They need not mean that one gene acts on the other.

AFG2B has its state changed by OGA.
AFG2B is affected by 1-chloro-2,4-dinitrobenzene; 17beta-estradiol [PMID 31614463]; 2-methylcholine [PMID 21179406]; Arsenic [PMID 25304211]; CGP 52608 [PMID 28238834]; N(alpha)-methyl-L-tryptophan [PMID 31054353]; acrolein [PMID 32845096]; aflatoxin B1 [PMID 27153756]; benzo[a]pyrene [PMID 27901495, 33278487]; copper(II) sulfate [PMID 19549813]; crocidolite asbestos [PMID 18687144]; deoxynivalenol [PMID 31863870]; enzyme inhibitor [PMID 23301498]; ethyl methanesulfonate [PMID 23649840]; formaldehyde [PMID 20655997]; hydrogen peroxide [PMID 21179406]; ivermectin [PMID 32959892]; leflunomide [PMID 28988120]; methyl methanesulfonate [PMID 23649840, 26011545]; ozone [PMID 32845096, 35430440]; temozolomide [PMID 31758290]; testosterone [PMID 33359661].
AFG2B is in a complex with RORA.